Pathway: L-lysine degradation via saccharopine pathway
Organism: Rickettsia conorii (strain ATCC VR-613 / Malish 7)

Class: Amino-acid degradation

Sub-pathway: glutaryl-CoA from L-lysine
Step 6 of 6: Dihydrolipoyllysine-residue succinyltransferase component of 2-oxoglutarate dehydrogenase complex, gene sucB (RC0226), UniProt Q92J43, EC 2.3.1.61
  N(6)-[(R)-dihydrolipoyl]-L-lysyl-[protein] + succinyl-CoA = N(6)-[(R)-S(8)-succinyldihydrolipoyl]-L-lysyl-[protein] + CoA [RHEA:15213]
  Cofactors: (R)-lipoate
  Function: E2 component of the 2-oxoglutarate dehydrogenase (OGDH) complex which catalyzes the second step in the conversion of 2-oxoglutarate to succinyl-CoA and CO(2).
